MetaCyc pathway: hyperxanthone E biosynthesis

7 reactions in ModelSEED biochemistry, ordered through shared intermediates.

1. rxn00495 | L-phenylalanine ammonia-lyase (trans-cinnamate-forming) | L-Phenylalanine <=> NH3 + (E)-Cinnamate | EC 4.3.1.24, 4.3.1.25, 4.3.1.5; dG'0 -1.0 +/- 0.2 kcal/mol (openTECR)
2. rxn01613 | trans-Cinnamate:CoA ligase (AMP-forming) | ATP + CoA + (E)-Cinnamate <=> PPi + AMP + Cinnamoyl-CoA | EC 6.2.1.-, 6.2.1.12
3. rxn20691 | RXN-2002.c | H2O + Cinnamoyl-CoA <=> Hydroxycinnamoyl-CoA | dG'0 -0.6 +/- 0.4 kcal/mol (eQuilibrator)
4. rxn23758 | RXN-2003.c | NADP + Hydroxycinnamoyl-CoA <=> NADPH + H+ + Benzoyl acetyl-CoA | dG'0 6.4 +/- 0.3 kcal/mol (eQuilibrator)
5. rxn03796 | R05506 | CoA + Benzoyl acetyl-CoA <=> Acetyl-CoA + Benzoyl-CoA | EC 2.3.1.-, 2.3.1.16; dG'0 -7.4 +/- 0.4 kcal/mol (eQuilibrator)
6. rxn01770 | Malonyl-CoA:3-hydroxybenzoyl-CoA malonyltransferase | 3 H+ + 3 Malonyl-CoA + Benzoyl-CoA => 4 CoA + 3 CO2 + 2,4,6-Trihydroxybenzophenone | EC 2.3.1.151, 2.3.1.220
7. rxn46464 | unnamed reaction | DMAPP + 2,4,6-Trihydroxybenzophenone => PPi + 5,9,11-trihydroxy-3,3-dimethyl-2,3-dihydropyrano[3,2-a]xanthen-12(1H)-one

Classes: Xanthone Biosynthesis; Secondary Metabolite Biosynthesis

Contains: benzoyl-CoA biosynthesis; trans-cinnamoyl-CoA biosynthesis